Caption: A proposed metabolic pathway explaining the relationship between AD and BSTSF treatment in the cerebral cortex and hippocampus. Blue represents the related metabolic pathways in the cerebral cortex. Green represents the related metabolic pathways in the hippocampus. Abbreviations: BDNF, brain-derived neurotrophic factor.
Paper: Untargeted metabolomics analysis of the hippocampus and cerebral cortex identified the neuroprotective mechanisms of Bushen Tiansui formula in an aβ25-35-induced rat model of Alzheimer’s disease. Hongli Li, et al. Front Pharmacol. 2022;13:990307. PMC9630565, F9
Pathway figure: Untargeted metabolomics analysis of the hippocampus and cerebral cortex identified the neuroprotective mechanisms of Bushen Tiansui formula in an aB25-35-induced rat model of Alzheimer’s disease
